Analysis and metabolic engineering of lipid-linked oligosaccharides in glycosylation-deficient CHO cells.
Analysis and metabolic engineering of lipid-linked oligosaccharides in glycosylation-deficient CHO cells. Meredith B. Jones, et al. Biochem Biophys Res Commun. ;395(1):36-41. PMC2887678, F1

On the cytoplasmic face of the ER, dolichol phosphate is modified by glycosyltransferases, which utilize nucleotide-activated sugar donors, to form Man5GlcNAc2-PP-Dol. This structure is then flipped across the ER membrane to the luminal face, where additional glycosyltransferases use lipid-activated monosaccharides as sugar donors in order to form the final LLO donor: Glc3Man9GlcNAc2-PP-Dol. The oligosaccharide is then transferred from the dolichol donor onto the polypeptide by the OST enzyme complex. The affected enzymes for B4-2-1 (DPM2), MI8-5 (ALG6), and MI5-4 (hexokinase) are indicated in gray italics.

Possible Homo sapiens genes, matched automatically to the figure's text: ALG13, ALG11, ALG2, DPM2, ALG8, ALG6, ALG10, ALG3
